Fe-responsive proteins with relevance for photosynthesis in Cyanobacteria, Chlamydomonas, and land plants
Regulation of Iron Homeostasis and Use in Chloroplasts. Gretchen E. Kroh, et al. Int J Mol Sci. 2020 May;21(9):3395. PMC7247011, F3

Fe-responsive proteins with relevance for photosynthesis in Cyanobacteria, Chlamydomonas, and land plants. Proteins that are discussed in this review for each species are presented (a) Fe-responsive proteins in Cyanobacteria, relatives to the ancestors of chloroplasts. On the outer membrane, Fe3+ is chelated by a siderophore and taken up through a TonB Dependent Transporter (TBDT). TonB spans the periplasmic space and the inner membrane to facilitate uptake through the TBDT. On the inner membrane, Fe is taken up as Fe3+ via the Fe Uptake Transporter, FutABC, system. Fe can also be taken up as Fe2+ after reduction, through Ferrous Iron Transporter B (FeoB). Fe is required for the photosynthetic electron transport chain. During Fe deficiency, Iron Stress Induced protein A (IsiA) can protect Photosystem I (PSI) and Ferredoxin (Fd) can be replaced by the non-Fe-requiring Flavodoxin (Fld) in several species. Two operons exist for Fe–S cluster assembly: Iron Sulfur Cluster (isc) and Sulfur Utilization Factor (suf). Fe is sequestered by ferritin molecules: bacterioferritin and MrgA. (b) Fe-responsive proteins in Chlamydomonas reinhardtii. Chlamydomonas takes up Fe3+ by a ferric iron permease yeast homologue (FTR1) after Fe2+ is oxidized by Ferric Oxidase 1 (FOX1). Fe is sequestered in the vacuole via Vacuolar Iron Transporter 1 (VIT1) and can be exported from vacuoles via Natural Resistance Associated Macrophage-like Protein 3 (NRAMP3). Chloroplast Fe is sequestered by Ferritin (FER). The ROS-scavenging SuperOxide Dismutases (SOD), FeSOD and MnSOD, are regulated in response to Fe deficiency. (c) Fe-responsive proteins in the leaf mesophyll cell with a focus on chloroplast proteins. From the xylem, Fe can be loaded into the phloem by Oligo Peptide Transporter 3 (OPT3) or to the mesophyll cell. For import into the mesophyll cell, Fe is exported from the xylem by Yellow-Stripe Like 1/3 (YSL1/3) presumably in a Fe3+-nicocianamine (NA) complex. Fe3+ is reduced at the leaf plasma membrane by Ferric Reductase Oxidase 6 (FRO6) and Fe2+ is taken up into the cell. Fe is reduced at the chloroplast envelope by FRO7 and taken up into the stroma by Permease in Chloroplasts 1 (PIC1). ATP Binding Cassette (ABC) proteins, ABCI11, ABCI10, and ABCI12 may also take up Fe into the chloroplast. YSL4/6 is proposed to be a chloroplast Fe exporter. Multiple Antibiotic Resistance1 (MAR1) may transport NA or citrate (CA) into the chloroplast to sequester free Fe. FER is also required to sequester Fe. Fe–S clusters are formed by the SUF pathway in the chloroplast and transfer molecules insert these Fe–S clusters into photosynthetic proteins. Heme and chlorophyll are produced in the tetrapyrrole pathway. Many enzymes for chlorophyll and heme production are Fe-responsive, including Genome Uncoupled 5 (GUN5), Glutamyl-tRNA reductase 1 (HEMA1), and Copper Response Defect 1 (CRD1). Within the chloroplast, during Fe deficiency, ROS-scavenging molecules, Stromal Ascorbate Peroxidase (sAPX) and FeSOD are downregulated in Fe deficiency. Catalase (CAT) is maintained or slightly downregulated during Fe deficiency. Fe is sequestered in the vacuole, where it is imported by VIT1 and exported by NRAMP3/4. YSL4/6 may also be a vacuolar Fe exporter. (d) Fe requirement of photosynthetic electron transport chain proteins. Symbols are explained in the legend.

Automatic matches of the figure's words to Homo sapiens gene names (unchecked): FER, FES, PC, CAT, NACA, FUT8
